RIOK3: innate immunity interactions
Curated in InnateDB. Organism: Homo sapiens.

CASP10 physically associates with RIOK3 (physical association). coimmunoprecipitation, epithelial cell, embryonic kidney cell line, PMID 21988832
CASP10 physically associates with RIOK3 (physical association). pull down, epithelial cell, embryonic kidney cell line, PMID 21988832